Pathway figure: Synthetic pathway to generate 9
Paper: Regioselective Synthesis of New 2,4-(Het)aryl-3H-pyrido[1′,2′:1,5]pyrazolo[4,3-d]pyrimidines Involving Palladium-Catalyzed Cross-Coupling Reactions. Abdelaziz Ejjoummany, et al. Molecules. 2018 Nov;23(11):2740. PMC6278517, S1
